Type: complex
Organism: Homo sapiens

Curated causal relations that act on it:
DCAF1 (DDB1- and CUL4-associated factor 1) up-regulates the activity of [this complex] by binding.
  Evidence (PMID 18332868; Homo sapiens, HEK-293 cell): VprBP targets Merlin to the Roc1-Cul4A-DDB1 E3 ligase complex for degradation. In this study, we provide evidence to show that Merlin is regulated in a Roc1-Cullin4A-DDB1-dependent manner. Following serum stimulation, Merlin is recruited to the E3 ligase complex through a direct interaction with the WD40-containing adaptor protein VprBP. Loading of Merlin to the E3 ubiquitin ligase complex resulted in its polyubiquitination, and consequently its proteasome-mediated degradation.
  Evidence (PMID 22570418; Homo sapiens, HeLa cell): By screening the known DDB1 interacting proteins, we discovered that VprBP is the substrate recognition subunit that targets Mcm10 for degradation. Hence, these results establish that Cul4-DDB1-VprBP ubiquitin ligase mediates the stress-induced proteolysis of replication factor, Mcm10.
  Evidence (PMID 25026211; Homo sapiens, H-MESO-1 cell): CRL4 DCAF1 ubiquitylates and inhibits Lats.

DCAF11 (DDB1- and CUL4-associated factor 11) up-regulates the activity of [this complex] by binding.
  Evidence (PMID 31409866; Homo sapiens, HEK-293 cell): (WDR23) isoforms differentially ubiquitinate (GEN1). In the presence of the necessary components for a successful ubiquitination reaction (CUL4A-DDB1-WDR23 complex, UBE1, UBE2D1, ubiquitin, and ATP) GEN1 receives the addition of ubiquitin in a time dependent manner.

DCAF12 (DDB1- and CUL4-associated factor 12) up-regulates the activity of [this complex] by binding.
  Evidence (PMID 31267705; Homo sapiens, A-375 cell): The CRL4‐DCAF12 E3 ubiquitin ligase degrades MAGE‐A3/6

DCAF4 (DDB1- and CUL4-associated factor 4) up-regulates the activity of [this complex] by binding.
  Evidence (PMID 32014991; Homo sapiens, HeLa cell): DCAF4-mediated ubiquitination of OPTN facilitates the degradation of DBR-exposed SOD1. OPTN is involved in degradation of DBR-exposed SOD1. These data demonstrate that DCAF4-including CRL4 complex mediates OPTN ubiquitination at lysine 501, and this ubiquitination is absent in the ALS-related OPTNmut.
  Evidence (PMID 30945288; Homo sapiens, colonic epithelial cell): We found that both CUL4A and CUL4B can form an E3 complex with DNA damage-binding protein 1 (DDB1) and DDB1-CUL4-associated factor 4 (DCAF4). In vitro and in vivo ubiquitination analyses indicate that CRL4DCAF4 E3 ligase specifically directs degradation of ST7 (suppression of tumorigenicity 7).

DTL (Denticleless protein homolog) up-regulates [this complex] by binding.
  Evidence (PMID 27906959; Homo sapiens, HeLa cell): Here, we identify human SDE2 as a new genome surveillance factor regulated by PCNA interaction. The cleaved SDE2 products need to be degraded by the CRL4CDT2 ubiquitin E3 ligase in a cell cycle- and DNA damage-dependent manner, and failure to degrade SDE2 impairs S phase progression and cellular survival.

DTL (Denticleless protein homolog) up-regulates the activity of [this complex] by binding.
  Evidence (PMID 24962565; Homo sapiens, HEK-293 cell): TDG Is Polyubiquitinated by CRL4Cdt2 E3 Ubiquitin Ligase in a PIP Degron-dependent Manner

PHIP (PH-interacting protein) up-regulates the activity of [this complex] by binding.
  Evidence (PMID 30018425; Homo sapiens, K-562 cell): One member of the CRL4 complex, the WD-40 containing protein RepID (DCAF14/PHIP), selectively binds and activates a group of replication origins. Here we show that RepID recruits the CRL4 complex to chromatin prior to DNA synthesis, thus playing a crucial architectural role in the proper licensing of chromosomes for replication. In the absence of RepID, cells rely on the alternative ubiquitin ligase, SKP2-containing SCF, to progress through the cell cycle.

TRPC4AP (Short transient receptor potential channel 4-associated protein) up-regulates the activity of [this complex] by binding.
  Evidence (PMID 20551172; Homo sapiens, HEK-293 cell): We characterize a new Myc-interacting factor, TRPC4AP (transient receptor potential cation channel, subfamily C, member 4-associated protein)/TRUSS (tumor necrosis factor receptor-associated ubiquitous scaffolding and signaling protein), which is the receptor for a DDB1 (damage-specific DNA-binding protein 1)-CUL4 (Cullin 4) E3 ligase complex for selective Myc degradation through the proteasome. TRPC4AP/TRUSS binds specifically to the Myc C terminus and promotes its ubiquitination and destruction through the recognition of evolutionarily conserved domains in the Myc N terminus.

CRBN (Protein cereblon) is a component of [this complex].
  Evidence (PMID 22649780; Homo sapiens): The CUL4 family employs the structurally distinct triple WD40 ²-propeller domain-containing DDB1 adaptor to recruit members of the DDB1–CUL4 associated factors (DCAF) family of substrate receptors

CUL4A (Cullin-4A) is a component of [this complex].
  Evidence (PMID 22649780; Homo sapiens): The CUL4 family employs the structurally distinct triple WD40 ²-propeller domain-containing DDB1 adaptor to recruit members of the DDB1–CUL4 associated factors (DCAF) family of substrate receptors

DDB1 (DNA damage-binding protein 1) is a component of [this complex].
  Evidence (PMID 22649780; Homo sapiens): The CUL4 family employs the structurally distinct triple WD40 ²-propeller domain-containing DDB1 adaptor to recruit members of the DDB1–CUL4 associated factors (DCAF) family of substrate receptors

RBX1 (E3 ubiquitin-protein ligase RBX1) is a component of [this complex].
  Evidence (PMID 22649780; Homo sapiens): The CUL4 family employs the structurally distinct triple WD40 ²-propeller domain-containing DDB1 adaptor to recruit members of the DDB1–CUL4 associated factors (DCAF) family of substrate receptors

Regulated entity: Cullin4-RBX1-DDB1
Identifier: SIGNOR-C119
Members: RBX1, CUL4A, DDB1, CRBN